# BMAL1/NPAS2
Type: complex
Organism: Homo sapiens
Identifier: SIGNOR-C431
Members: CLOCK, NPAS2

Targets:
1. BMAL1/NPAS2 (complex) increases the expression of CRY1 by transcriptional regulation. PMID 20817722
2. BMAL1/NPAS2 (complex) increases the expression of CRY2 by transcriptional regulation. PMID 20817722
3. BMAL1/NPAS2 (complex) increases the expression of PER1 by transcriptional regulation. PMID 20817722
4. BMAL1/NPAS2 (complex) increases the expression of PER2 by transcriptional regulation. PMID 20817722